Relations of Homo sapiens ADPRH in HumanCyc, through Pathway Commons
These relations were computed from reaction records, so a cited paper may support only one of the underlying steps.

ADPRH catalyses a step that follows the step catalysed by ART1; ART3; ART4; ART5; SIRT6.
ADPRH catalyses a step that precedes the step catalysed by ADPRM; ARG1 [PMID 2241902, 2515788]; ARG2 [PMID 11370664, 16128822]; ART1; ART3; ART4; ART5; AZIN2 [PMID 14738999]; CARM1 [PMID 17218272]; GATM [PMID 3800397]; IL4I1; KDM8; NOS1 [PMID 8879752]; NOS2 [PMID 7692964, 8910438]; NOS3 [PMID 7515611]; NUDT5 [PMID 27257257]; NUDT9; PADI1 [PMID 12416996]; PADI2 [PMID 12392711]; PADI3 [PMID 11069618]; PADI4 [PMID 10488123]; PADI6 [PMID 12654293, 15087120]; PRMT1 [PMID 9545638]; PRMT2 [PMID 19405910]; PRMT3 [PMID 17439947].
ADPRH catalyses a step that precedes the step catalysed by PRMT5 [PMID 11152681]; PRMT6 [PMID 11724789]; PRMT7 [PMID 15044439]; PRMT8 [PMID 17925405]; PRMT9 [PMID 25737013]; RARS1; RARS2; SIRT6; SLC3A2; SLC7A6; TRPM2.
ADPRH controls consumption of N(omega)-(ADP-D-ribosyl)-L-arginine; Protein-omega-N-(ADP-D-ribosyl)-L-arginine.
ADPRH controls production of ADP-D-ribose(2-); L-argininium(1+).